PTF1-L complex (Ptf1a, Tcf4, Rbpjl)
Organism: Rattus norvegicus
Source: CORUM 5.0

Subunits:
Ptf1a
Rbpjl
Tcf4